3-mercaptopyruvic acid
organism not stated, Comparative Toxicogenomics Database, MeSH C008366

Interactions in context:
- MPST protein results in increased metabolism of [Cyanides co-treated with 3-mercaptopyruvic acid] (PMID 20705081)
- [MPST protein results in increased metabolism of [Cyanides co-treated with 3-mercaptopyruvic acid]] which results in increased chemical synthesis of and results in increased abundance of Pyruvic Acid (PMID 20705081)
- [MPST protein results in increased metabolism of [Cyanides co-treated with 3-mercaptopyruvic acid]] which results in increased chemical synthesis of and results in increased abundance of thiocyanate (PMID 20705081)
